docosahexaenoic acid omega-hydroxylase
EC 1.14.14.79
Class: Oxidoreductases > Acting on paired donors, with incorporation or reduction of molecular oxygen > With reduced flavin or flavoprotein as one donor, and incorporation of one atom of oxygen into the other donor
Systematic name: docosahexaenoate,[reduced NADPH---hemoprotein reductase]:oxygen oxidoreductase (22-hydroxydocosahexaenoate-forming)
Also called: CYP4F3B; CYP4V2; docosahexaenoate,NADPH:O2 oxidoreductase (22-hydroxydocosahexaenoate forming)

[Reaction]
docosahexaenoate + [reduced NADPH---hemoprotein reductase] + O2 = 22-hydroxydocosahexaenoate + [oxidized NADPH---hemoprotein reductase] + H2O

[Reactions in KEGG]
(4Z,7Z,10Z,13Z,16Z,19Z)-Docosahexaenoic acid + [Reduced NADPH---hemoprotein reductase] + Oxygen <=> 22-Hydroxydocosahexaenoate + [Oxidized NADPH---hemoprotein reductase] + H2O (R10795)

[Substrates]
docosahexaenoate; [reduced NADPH---hemoprotein reductase]; O2

[Products]
22-hydroxydocosahexaenoate; [oxidized NADPH---hemoprotein reductase]; H2O

[Comment]
A cytochrome P-450 (heme-thiolate) protein isolated from human eye tissue. Defects in the enzyme are associated with Bietti crystalline corneoretinal dystrophy. The enzyme also produces some 21-hydroxydocosahexaenoate. Acts in a similar way on icosapentaenoic acid.

[Orthologs]
phylloquinone omega-hydroxylase / docosahexaenoic acid omega-hydroxylase / leukotriene-B4 20-monooxygenase (CYP4F2_3, K17726): human CYP4F3, CYP4F2
docosahexaenoic acid omega-hydroxylase (CYP4V, K07427): human CYP4V2

[History]
EC 1.14.14.79 created 2014 as EC 1.14.13.199, transferred 2018 to EC 1.14.14.79

[References]
Nakano M et al. CYP4V2 in Bietti's crystalline dystrophy: ocular localization, metabolism of omega-3-polyunsaturated fatty acids, and functional deficit of the p.H331P variant. Mol Pharmacol 82:679-86 (2012) PMID:22772592
